Pathway figure: Shortest paths for enrichment analysis of KEGG and BP
Paper: The accelerated aging model reveals critical mechanisms of late-onset Parkinson’s disease. Shiyan Li, et al. BioData Min. 2020;13:4. PMC7288517, F5
Text mining of the figure suggests these Homo sapiens genes: GK2, ACSL6, FABP1, BCL6, FABP3, CFLAR, IL12RB1, B3GNT2, BCL11B, FOXP3
Text mining of the figure suggests these Mus musculus genes: Gk2, Acsl6, Fabp1, Bcl6, Fabp3, Cflar, Il12rb1, B3gnt2, Bcl11b, Foxp3

Caption: The shortest paths for enrichment analysis of KEGG and BP. a The maximum number of enriched paths for KEGG pathway (PPAR signaling pathway, p = 6.0624e-05, FDR = 0.0113; p = 2.0267e-05, FDR = 0.0038; p = 6.0624e-05, FDR = 0.0113); b The most significant BP path (Immunological memory formation process, GO:0090715, p = 8.7146e-07, FDR = 0.0051); c The maximum number of enriched paths for BP pathway (Alpha-Beta T cell differentiation, GO:0046632, p = 1.2141e-04, FDR = 0.0744; p = 4.0638e-05, FDR = 0.0996; p = 4.0638e-05, FDR = 0.0498). The yellow nodes represent the aging biomarkers, the blue nodes represent the genes connecting aging biomarkers and PD biomarkers, the green nodes represent the PD biomarkers, and the genes in the red square frames coincide with those genes in the enriched functions. “PPAR*”: the PPAR signaling pathway
